PPP3 (Protein phosphatase 3 catalitic and regulatory subunits)
Signalling relations curated in SPIKE. Organism: Homo sapiens.
Calcineurin (CN) is a protein phosphatase also known as protein phosphatase 3, PPP3CA, and calcium-dependent serine-threonine phosphatase, and formerly known as protein phosphatase 2B (PP2B).[1] It activates the T cells of the immune system and can be blocked by drugs. Calcineurin activates NFATc (Nuclear Factor of Activated T cell, cytoplasmic), a transcription factor, by dephosphorylating it.

- Family with members: